Fumagillin biosynthesis, farnesyl-PP => fumagillin
KEGG module M00969
Class: Pathway modules > Biosynthesis of other secondary metabolites > Biosynthesis of other antibiotics

Reaction steps:
(1) trans,trans-Farnesyl diphosphate => (+)-exo-beta-Bergamotene. trans,trans-Farnesyl diphosphate <=> (+)-exo-beta-Bergamotene + Diphosphate (R13104, EC 4.2.3.211); catalysed by (+)-exo-beta-bergamotene synthase (AF520, K22569).
(2) (+)-exo-beta-Bergamotene => 5-Dehydro-6-demethoxyfumagillol. (+)-exo-beta-Bergamotene + 2 [Reduced NADPH---hemoprotein reductase] + 3 Oxygen <=> 5-Dehydro-6-demethoxyfumagillol + 2 [Oxidized NADPH---hemoprotein reductase] + 3 H2O (R13117, EC 1.14.14.184); catalysed by 5-dehydro-6-demethoxyfumagillol synthase (AF510, K21295).
(3) 5-Dehydro-6-demethoxyfumagillol => 5-Dehydro-6-demethoxy-6-hydroxyfumagillol. 5-Dehydro-6-demethoxyfumagillol + 2-Oxoglutarate + Oxygen <=> 5-Dehydro-6-demethoxy-6-hydroxyfumagillol + Succinate + CO2 (R13122, EC 1.14.11.82); catalysed by 5-dehydro-6-demethoxyfumagillol dioxygenase (AF480, K22570).
(4) 5-Dehydro-6-demethoxy-6-hydroxyfumagillol => 5-Dehydrofumagillol. S-Adenosyl-L-methionine + 5-Dehydro-6-demethoxy-6-hydroxyfumagillol <=> S-Adenosyl-L-homocysteine + 5-Dehydrofumagillol (R13123, EC 2.1.1.387); catalysed by 5-dehydro-6-demethoxy-6-hydroxyfumagillol O-methyltransferase (AF390-400, fmaD, K22571).
(5) 5-Dehydrofumagillol => Fumagillol. Fumagillol + NADP+ <=> 5-Dehydrofumagillol + NADPH + H+ (R13106, EC 1.1.1.437); catalysed by 5-dehydrofumagillol 5-reductase (AF490, K22572).
(6) New starting compound: Malonyl-CoA => Dodecapentaenoyl-[acyl-carrier protein]. Acetyl-CoA + 5 Malonyl-CoA + Acyl-carrier protein <=> Dodecapentaenoyl-[acyl-carrier protein] (R13145, EC 2.3.1.-); catalysed by fumagillin biosynthesis polyketide synthase (AF370, K22573).
(7) Fumagillol + Dodecapentaenoyl-[acyl-carrier protein] => Prefumagillin. Fumagillol + Dodecapentaenoyl-[acyl-carrier protein] <=> Prefumagillin + Acyl-carrier protein (R13146); catalysed by fumagillin biosynthesis transferase (AF380, K22574).
(8) Prefumagillin => Fumagillin. Prefumagillin <=> Fumagillin (R13147); catalysed by fumagillin biosynthesis monooxygenase (AF470, K22575).

Required orthologs, block by block:
(1) (+)-exo-beta-bergamotene synthase (AF520, K22569)
(2) 5-dehydro-6-demethoxyfumagillol synthase (AF510, K21295)
(3) 5-dehydro-6-demethoxyfumagillol dioxygenase (AF480, K22570)
(4) 5-dehydro-6-demethoxy-6-hydroxyfumagillol O-methyltransferase (AF390-400, fmaD, K22571)
(5) 5-dehydrofumagillol 5-reductase (AF490, K22572)
(6) fumagillin biosynthesis polyketide synthase (AF370, K22573)
(7) fumagillin biosynthesis transferase (AF380, K22574)
(8) fumagillin biosynthesis monooxygenase (AF470, K22575)

Logical definition:
K22569 K21295 K22570 K22571 K22572 K22573 K22574 K22575

Organisms with the complete set:
- 1 genomes: Fungi 1
- Including Aspergillus fumigatus

Pathways:
- Biosynthesis of various antibiotics (map00998)
- Metabolic pathways (map01100)
- Biosynthesis of secondary metabolites (map01110)

References:
- Lin HC et al. Generation of complexity in fungal terpene biosynthesis: discovery of a multifunctional cytochrome P450 in the fumagillin pathway. J Am Chem Soc 136:4426-36 (2014) doi:10.1021/ja500881e
- Guruceaga X et al. Fumagillin, a Mycotoxin of Aspergillus fumigatus: Biosynthesis, Biological Activities, Detection, and Applications. Toxins (Basel) 12:7 (2019) doi:10.3390/toxins12010007
